proatranorin III (cpd47002) in ModelSEED biochemistry

formula C18H15O8, charge -1, mass 359.312; SMILES Cc1cc(OC(=O)c2c(C)cc(O)c(C=O)c2O)c(C)c(O)c1C(=O)[O-]; InChIKey OSOPPDZKOZTJJK-UHFFFAOYSA-M

MetaCyc CPD-25046

Formed in:
- O2 + Reduced flavin + proatranorin II <=> 2 H2O + H+ + Flavin + proatranorin III (rxn58371)
- proatranorin VI => H2O + proatranorin III (rxn59971)
Consumed in:
- S-Adenosyl-L-methionine + proatranorin III <=> S-Adenosyl-homocysteine + atranorin (rxn57018)